Organism: Homo sapiens

Regulation collected from pathway and interaction resources:
1. AR (Androgen receptor) regulates transcription of [this gene product] [HTRIdb; PMID 20610535]
2. Binding partners, no direction known: ACAP3 [HPRD, SPIKE; PMID 16169070, 17145710]; SEMA3F [HPRD, SPIKE; PMID 16169070, 17145710]

Intercellular roles and location: intracellular, plasma membrane, receptor, transmembrane, transporter

Target: SLC35G2
Identifier: Q8TBE7
Protein name: Solute carrier family 35 member G2